Relations of Homo sapiens BMPR1B in INOH, through Pathway Commons
Pathway Commons derived these pairs by rule from the database's reactions. Any PMIDs belong to those reactions, and may not test the pair. Where INOH names a whole class, such as kinases, every member is listed, tested or not.

BMPR1B changes the state of AKT1 [PMID 13678960, 15996891, 16303314]; AKT2 [PMID 13678960, 15996891, 16303314]; AKT3 [PMID 13678960, 15996891, 16303314].
BMPR1B controls phosphorylation of AKT1 [PMID 15996891, 16303314]; AKT2 [PMID 15996891, 16303314]; AKT3 [PMID 15996891, 16303314].